Hsf4 (MGI:MGI:1347058)
GO-CAM causal activity model. Organism: Mus musculus.

Annotated activities:
- Hsf4 has identical protein binding; input Hsf4 [PMID 18755693]
- Hsf4 acts causally upstream of or within positive regulation of transcription by RNA polymerase II [PMID 18755693]
- Hsf4 acts causally upstream of or within positive regulation of cell population proliferation [PMID 15483628]
- Hsf4 acts causally upstream of or within positive regulation of cell differentiation (occurs in lens fiber) [PMID 15483628]
- Hsf4 acts causally upstream of or within obsolete regulation of chromatin binding (occurs in lens; input Hsf1; existence starts and ends during response to heat) [PMID 18755693]
- Hsf4 acts causally upstream of or within cell development (occurs in lens; occurs in crystallin accumulating cell) [PMID 15593327]
- Hsf4 acts causally upstream of or within negative regulation of transcription by RNA polymerase II (occurs in lens) [PMID 18755693]
- Hsf4 acts causally upstream of or within camera-type eye development [PMID 16595169]
- Hsf4 acts causally upstream of or within visual perception [PMID 16595169]
- Hsf4 acts causally upstream of or within camera-type eye development (results in development of lens anterior epithelium) [PMID 15483628]
- Hsf4 acts causally upstream of or within camera-type eye development (results in development of lens fiber) [PMID 15483628]
- Hsf4 acts causally upstream of or within camera-type eye development (results in development of lens equatorial epithelium) [PMID 15483628]
- Hsf4 acts causally upstream of or within eye development [PMID 15343150]
- Hsf4 has sequence-specific DNA binding; occurs in lens [PMID 18755693]